Organism: Homo sapiens

Regulation collected from pathway and interaction resources:
PIK3CG (Phosphatidylinositol 4,5-bisphosphate 3-kinase catalytic subunit gamma isoform) activates [this gene product] [HPRD, HPRD-phos, PhosphoSite, SIGNOR, iPTMnet; PMID 16094730]
AR (Androgen receptor) regulates transcription of [this gene product] [HTRIdb; PMID 20610535]
MYC (Myc proto-oncogene protein) induces transcription of [this gene product] [DoRothEA-A, HOCOMOCO, HTRI, HTRIdb, JASPAR, RegNetwork, TRED, DoRothEA confidence A; PMID 12695333]
SRF (Serum response factor) induces transcription of [this gene product] [NTNU.Curated; PMID 11359793]
Phosphorylation at Ser61 by PIK3CG [HPRD, KEA, PhosphoSite, SIGNOR; PMID 16094730]
Binding partners, no direction known: PDLIM7 [HPRD, SPIKE; PMID 10359609, 16713569]; TPM1 [HINT, HPRD; PMID 33961781, 3857586, 7568216]; [this gene product] [HINT, HPRD, HuRI; PMID 3857586, 1304342, 7568216]

Intercellular roles and location: extracellular, intracellular

Target: TPM2
Identifier: P07951
Protein name: Tropomyosin beta chain